MNXR137763: Threonine dehydrogenase

Reaction: acetyl-CoA (MNXM1104266) + H2 (MNXM1108018) + glycine (MNXM29) = L-threonine (MNXM142) + CoA (MNXM727276)
Mass and charge balanced.
Compounds:
- acetyl-CoA (MNXM1104266; chebi:57288), C23H34N7O17P3S, charge -4, SMILES CC(=O)SCCNC(=O)CCNC(=O)[C@H](O)C(C)(C)COP(=O)([O-])OP(=O)([O-])OC[C@H]1O[C@@H](N2C=NC3=C2N=CN=C3N)[C@H](O)[C@@H]1OP(=O)([O-])[O-]
- H2 (MNXM1108018; chebi:18276), H2, charge 0, SMILES [H][H]
- glycine (MNXM29; chebi:57305), C2H5NO2, charge 0, SMILES [NH3+]CC(=O)[O-]
- L-threonine (MNXM142; chebi:57926), C4H9NO3, charge 0, SMILES C[C@@H](O)[C@H]([NH3+])C(=O)[O-]
- CoA (MNXM727276; chebi:57287), C21H32N7O16P3S, charge -4, SMILES CC(C)(COP(=O)([O-])OP(=O)([O-])OC[C@H]1O[C@@H](N2C=NC3=C2N=CN=C3N)[C@H](O)[C@@H]1OP(=O)([O-])[O-])[C@@H](O)C(=O)NCCC(=O)NCCS

The same reaction in each source database:
- ModelSEED rxn13847 (Threonine dehydrogenase; KBL1): CoA + L-Threonine = Acetyl-CoA + Glycine + H2
